SHA 68
Type: synthetic organic

Targets:
NPS receptor [Npsr1] (antagonist; pA2 7.6; rat; PMID 22342393)
NPS receptor [Npsr1] (antagonist, selective; pA2 8.1; mouse; PMID 20172007)